nocamycin biosynthetic gene cluster from Saccharothrix syringae (MIBiG BGC0001702)

Organism: Saccharothrix syringae (NCBI taxon 103733)
Biosynthetic class: NRPS, Type I; PKS
Locus: KY287782.1
Annotation: completeness unknown, quality questionable.

Compounds
- nocamycin: C26H33NO9, 503.2155 Da; SMILES CC1C2C(=O)CC3(C(O3)C(C)C(=O)OC)C(O2)(OC1C(C)/C=C(\C)/C=C/C(=C4C(=O)CNC4=O)O)C

Genes, in cluster order
- ARS01461.1: short-chain dehydrogenase. predicted role: biosynthetic, additional
- ARS01462.1: helicase
- ARS01463.1: hypothetical protein
- ARS01464.1: NcmM
- ARS01465.1: NcmL. predicted role: biosynthetic, additional
- ARS01466.1: NcmN. predicted role: regulatory
- ARS01467.1: NcmO. predicted role: biosynthetic, additional; domains p450
- ARS01468.1: NcmP. predicted role: biosynthetic, additional; domains PCMT
- ARS01469.1: NcmC
- ARS01470.1: NcmB. predicted role: biosynthetic; domain order Condensation_LCL - AMP-binding - PCP
- ARS01471.1: NcmD. predicted role: biosynthetic, additional; domain order PKS_KR
- ARS01472.1: NcmQ
- ARS01473.1: NcmAI. predicted role: biosynthetic; domain order PKS_KS(Hybrid-KS) - PKS_AT - ACP - PKS_KS(Modular-KS) - PKS_AT - PKS_KR - PKS_PP - PKS_KS(Modular-KS) - PKS_AT - ACP - PKS_KS(Modular-KS) - PKS_AT - PKS_KR - PKS_PP - PKS_Docking_Cterm
- ARS01474.1: NcmAII. predicted role: biosynthetic; domain order PKS_Docking_Nterm - PKS_KS(Modular-KS) - PKS_AT - PKS_DH - PKS_KR - ACP - PKS_Docking_Cterm
- ARS01475.1: NcmAIII. predicted role: biosynthetic; domain order PKS_Docking_Nterm - PKS_KS(Modular-KS) - PKS_AT - PKS_KR - PKS_PP - PKS_Docking_Cterm
- ARS01476.1: NcmAIV. predicted role: biosynthetic; domain order PKS_Docking_Nterm - PKS_KS(Modular-KS) - PKS_AT - PKS_DH - PKS_KR - ACP - PKS_Docking_Cterm
- ARS01477.1: NcmAV. predicted role: biosynthetic; domain order PKS_KS(Modular-KS) - PKS_AT - PKS_DH - PKS_KR - PKS_PP - PKS_KS(Modular-KS) - PKS_AT - PKS_PP
- ARS01478.1: NcmE
- ARS01479.1: NcmF
- ARS01480.1: NcmG. predicted role: biosynthetic, additional; domains p450
- ARS01481.1: NcmH. predicted role: transport
- ARS01482.1: NcmI
- ARS01483.1: NcmJ
- ARS01484.1: NcmK. predicted role: regulatory
- ARS01485.1: Ohr subfamily peroxiredoxin
- ARS01486.1: ubiquinone biosynthesis methyltransferase UbiE. predicted role: biosynthetic, additional
- ARS01487.1: 2Fe-2S ferredoxin

References: PMID 28599654